Imiquimod
Mus musculus, Comparative Toxicogenomics Database, MeSH D000077271

Imiquimod results in increased expression of mRNA:
- Il12b, Il13ra1, Il13ra2, Il18, Il18rap, Il1a, Il1b, Il1rap, Il20, Il20rb, Il22ra1, Il27, Il33, Il36a, Il36b, Il36g, Il36rn, Il7, Il7r, Irak2, Irak3 (PMID 31054998)
- Calca, Ngf, Tac1, Trpv1, Trpv3, Trpv4 (PMID 38948922)
- Cxcl1, Cxcl15, Il18bp, Il6 (PMID 32679548)
- Il17a, Il19, Il23a, Tnf (PMID 25965695)
- Ercc5, Trex1, Xpc (PMID 21878529)
- Dnm3, Prkch (PMID 38760990)
- Rorc, Stat3 (PMID 26149470)

Imiquimod results in decreased expression of mRNA:
- Apex1, Blm, Brca2, Chaf1a, Chaf1b, Ercc2, Fancl, Fbh1, Gtf2h3, Gtf2h4, H2ax, Kif22, Lig1, Mlh1, Mpg, Mre11a, Msh2, Nudt1, Pms2, Pole, Poll, Rad51ap1, Rad51d, Rad54l, Ruvbl2, Ssrp1, Uhrf1, Wrnip1 (PMID 21878529)
- Il11, Il11ra1, Il11ra2, Il17b, Il17rb, Il1f10, Il9r (PMID 31054998)

Imiquimod results in increased expression of protein:
- Calca, Ngf, Tac1, Trpv1, Trpv3, Trpv4 (PMID 38948922)
- Bst2, Cd274, Cd80 (PMID 31093508)
- Il17a, Il1b, Il23a (PMID 31054998)
- Pmel, Pomc, S100a1 (PMID 38760990)
- Cd40, Cd86 (PMID 22916010)
- Ighv1-9, Mpo (PMID 32679548)
- Pcna (PMID 36002070)
- Rorc (PMID 26149470)
- Timp1 (PMID 14708627)
- Tnf (PMID 18032482)

Imiquimod results in increased secretion of protein:
- Il17a, Il22, Il23a, Tnf (PMID 26149470)
- Cxcl1, Il12b, Il6 (PMID 22916010)
- Ifna2, Il12a (PMID 31093508)

Imiquimod results in increased activity of protein:
- Ctsb, Ctsk, Ctsl, Ctss, Lgmn (PMID 22916010)
- Mpo (PMID 26149470)
- Tyr (PMID 38760990)

Imiquimod results in decreased expression of protein:
- Siglech (PMID 31093508)
- Tnf (PMID 38760990)

Imiquimod results in increased phosphorylation of protein:
- Akt1 (PMID 29402411)

Imiquimod results in decreased activity of protein:
- Mmp9 (PMID 14708627)

Imiquimod binds to protein:
- Tlr7 (PMID 31093508)

Imiquimod results in increased cleavage of protein:
- Tlr7 (PMID 22916010)

Interactions in context:
- epigallocatechin gallate inhibits the reaction [Imiquimod results in increased phosphorylation of AKT1 protein] (PMID 29402411)
- evodiamine inhibits the reaction [Imiquimod results in increased expression of CALCA mRNA] (PMID 38948922)
- evodiamine inhibits the reaction [Imiquimod results in increased expression of CALCA protein] (PMID 38948922)
- [lipopolysaccharide, Escherichia coli O111 B4 co-treated with Imiquimod] results in increased cleavage of CASP1 protein (PMID 36577999)
- lonidamine inhibits the reaction [[lipopolysaccharide, Escherichia coli O111 B4 co-treated with Imiquimod] results in increased cleavage of CASP1 protein] (PMID 36577999)
- LGMN gene mutant form inhibits the reaction [Imiquimod results in increased expression of CD40 protein] (PMID 22916010)
- [Imiquimod binds to and results in increased activity of TLR7 protein] which results in increased expression of CD86 protein (PMID 21097750)
- LGMN gene mutant form inhibits the reaction [Imiquimod results in increased expression of CD86 protein] (PMID 22916010)
- Tetrachlorodibenzodioxin promotes the reaction [[Imiquimod binds to and results in increased activity of TLR7 protein] which results in increased expression of CD86 protein] (PMID 21097750)
- hispidulin inhibits the reaction [Imiquimod results in increased expression of CXCL1 mRNA] (PMID 32679548)
- hispidulin inhibits the reaction [Imiquimod results in increased expression of CXCL15 mRNA] (PMID 32679548)
- CYP1A1 protein affects the metabolism of Imiquimod (PMID 31111189)
- CYP1A1 protein affects the reaction [beta-Naphthoflavone results in increased metabolism of Imiquimod] (PMID 31111189)
- CYP1A2 protein affects the metabolism of Imiquimod (PMID 31111189)
- CYP1A2 protein affects the reaction [beta-Naphthoflavone results in increased metabolism of Imiquimod] (PMID 31111189)
- [lipopolysaccharide, Escherichia coli O111 B4 co-treated with Imiquimod] results in increased cleavage of GSDMD protein (PMID 36577999)
- lonidamine inhibits the reaction [[lipopolysaccharide, Escherichia coli O111 B4 co-treated with Imiquimod] results in increased cleavage of GSDMD protein] (PMID 36577999)
- Imiquimod results in increased expression of and results in increased secretion of GZMB protein (PMID 31093508)
- [Imiquimod binds to and results in increased activity of TLR7 protein] which results in increased expression of ICAM1 protein (PMID 21097750)
- Tetrachlorodibenzodioxin promotes the reaction [[Imiquimod binds to and results in increased activity of TLR7 protein] which results in increased expression of ICAM1 protein] (PMID 21097750)
- hispidulin inhibits the reaction [Imiquimod results in increased expression of IGHV1-9 protein] (PMID 32679548)
- ferulic acid inhibits the reaction [Imiquimod results in decreased expression of IL11 mRNA] (PMID 31054998)
- ferulic acid inhibits the reaction [Imiquimod results in decreased expression of IL11RA1 mRNA] (PMID 31054998)
- ferulic acid inhibits the reaction [Imiquimod results in decreased expression of IL11RA2 mRNA] (PMID 31054998)
- [Imiquimod binds to and results in increased activity of TLR7 protein] results in increased secretion of [IL12A protein binds to IL12B protein] (PMID 21097750)
- Tetrachlorodibenzodioxin inhibits the reaction [[Imiquimod binds to and results in increased activity of TLR7 protein] results in increased secretion of [IL12A protein binds to IL12B protein]] (PMID 21097750)
- ferulic acid inhibits the reaction [Imiquimod results in increased expression of IL12B mRNA] (PMID 31054998)
- LGMN gene mutant form inhibits the reaction [Imiquimod results in increased secretion of IL12B protein] (PMID 22916010)
- ferulic acid inhibits the reaction [Imiquimod results in increased expression of IL13RA1 mRNA] (PMID 31054998)
- Chloroquine inhibits the reaction [Imiquimod results in increased expression of IL17A protein] (PMID 36002070)
- evodiamine inhibits the reaction [Imiquimod results in increased expression of IL17A protein] (PMID 38948922)
- ferulic acid inhibits the reaction [Imiquimod results in increased expression of IL17A mRNA] (PMID 31054998)
- ferulic acid inhibits the reaction [Imiquimod results in increased expression of IL17A protein] (PMID 31054998)
- hispidulin inhibits the reaction [Imiquimod results in increased expression of IL17A mRNA] (PMID 32679548)
- (+)-JQ1 compound inhibits the reaction [Imiquimod results in increased expression of IL17A mRNA] (PMID 26149470)
- (+)-JQ1 compound inhibits the reaction [Imiquimod results in increased secretion of IL17A protein] (PMID 26149470)
- Resveratrol inhibits the reaction [Imiquimod results in increased expression of IL17A mRNA] (PMID 25965695)
- SR 1078 inhibits the reaction [(+)-JQ1 compound inhibits the reaction [Imiquimod results in increased expression of IL17A mRNA]] (PMID 26149470)
- SR 1078 inhibits the reaction [(+)-JQ1 compound inhibits the reaction [Imiquimod results in increased secretion of IL17A protein]] (PMID 26149470)
- ferulic acid inhibits the reaction [Imiquimod results in decreased expression of IL17B mRNA] (PMID 31054998)
- ferulic acid inhibits the reaction [Imiquimod results in decreased expression of IL17RB mRNA] (PMID 31054998)
- ferulic acid inhibits the reaction [Imiquimod results in increased expression of IL18 mRNA] (PMID 31054998)
- hispidulin inhibits the reaction [Imiquimod results in increased expression of IL18BP mRNA] (PMID 32679548)
- ferulic acid inhibits the reaction [Imiquimod results in increased expression of IL18RAP mRNA] (PMID 31054998)
- Resveratrol inhibits the reaction [Imiquimod results in increased expression of IL19 mRNA] (PMID 25965695)
- ferulic acid inhibits the reaction [Imiquimod results in increased expression of IL1A mRNA] (PMID 31054998)
- Chloroquine inhibits the reaction [Imiquimod results in increased expression of IL1B protein] (PMID 36002070)
- Chlorquinaldol inhibits the reaction [[Lipopolysaccharides co-treated with Imiquimod] results in increased secretion of IL1B protein] (PMID 36002070)
- ferulic acid inhibits the reaction [Imiquimod results in increased expression of IL1B mRNA] (PMID 31054998)
- ferulic acid inhibits the reaction [Imiquimod results in increased expression of IL1B protein] (PMID 31054998)
- hispidulin inhibits the reaction [Imiquimod results in increased expression of IL1B mRNA] (PMID 32679548)
- [lipopolysaccharide, Escherichia coli O111 B4 co-treated with Imiquimod] results in increased secretion of IL1B protein (PMID 36577999)
- [Lipopolysaccharides co-treated with Imiquimod] results in increased secretion of IL1B protein (PMID 36002070)
- lonidamine inhibits the reaction [[lipopolysaccharide, Escherichia coli O111 B4 co-treated with Imiquimod] results in increased secretion of IL1B protein] (PMID 36577999)
- ferulic acid inhibits the reaction [Imiquimod results in decreased expression of IL1F10 mRNA] (PMID 31054998)
- ferulic acid inhibits the reaction [Imiquimod results in increased expression of IL20 mRNA] (PMID 31054998)
- ferulic acid inhibits the reaction [Imiquimod results in increased expression of IL20RB mRNA] (PMID 31054998)
- (+)-JQ1 compound inhibits the reaction [Imiquimod results in increased secretion of IL22 protein] (PMID 26149470)
- ferulic acid inhibits the reaction [Imiquimod results in increased expression of IL22RA1 mRNA] (PMID 31054998)
- evodiamine inhibits the reaction [Imiquimod results in increased expression of IL23A protein] (PMID 38948922)
- ferulic acid inhibits the reaction [Imiquimod results in increased expression of IL23A mRNA] (PMID 31054998)
- ferulic acid inhibits the reaction [Imiquimod results in increased expression of IL23A protein] (PMID 31054998)
- ferulic acid inhibits the reaction [Imiquimod results in increased expression of IL27 mRNA] (PMID 31054998)
- ferulic acid inhibits the reaction [Imiquimod results in increased expression of IL33 mRNA] (PMID 31054998)
- ferulic acid inhibits the reaction [Imiquimod results in increased expression of IL36A mRNA] (PMID 31054998)
- ferulic acid inhibits the reaction [Imiquimod results in increased expression of IL36B mRNA] (PMID 31054998)
- ferulic acid inhibits the reaction [Imiquimod results in increased expression of IL36G mRNA] (PMID 31054998)
- ferulic acid inhibits the reaction [Imiquimod results in increased expression of IL36RN mRNA] (PMID 31054998)
- concanamycin B inhibits the reaction [Imiquimod results in increased secretion of IL6 protein] (PMID 22916010)
- hispidulin inhibits the reaction [Imiquimod results in increased expression of IL6 mRNA] (PMID 32679548)
- [Imiquimod binds to and results in increased activity of TLR7 protein] which results in increased secretion of IL6 protein (PMID 21097750)
- LGMN gene mutant form inhibits the reaction [Imiquimod results in increased secretion of IL6 protein] (PMID 22916010)
- MV026630 inhibits the reaction [Imiquimod results in increased secretion of IL6 protein] (PMID 22916010)
- ferulic acid inhibits the reaction [Imiquimod results in increased expression of IL7 mRNA] (PMID 31054998)
- ferulic acid inhibits the reaction [Imiquimod results in increased expression of IL7R mRNA] (PMID 31054998)
- ferulic acid inhibits the reaction [Imiquimod results in decreased expression of IL9R mRNA] (PMID 31054998)
- ferulic acid inhibits the reaction [Imiquimod results in increased expression of IRAK2 mRNA] (PMID 31054998)
- ferulic acid inhibits the reaction [Imiquimod results in increased expression of IRAK3 mRNA] (PMID 31054998)
- [Imiquimod binds to and results in increased activity of TLR7 protein] which results in increased expression of ITGAX protein (PMID 21097750)
- Tetrachlorodibenzodioxin inhibits the reaction [[Imiquimod binds to and results in increased activity of TLR7 protein] which results in increased expression of ITGAX protein] (PMID 21097750)
- LGMN gene mutant form inhibits the reaction [Imiquimod results in increased cleavage of TLR7 protein] (PMID 22916010)
- LRCH4 protein promotes the reaction [Imiquimod results in increased expression of TNF protein] (PMID 30523158)
- hispidulin inhibits the reaction [Imiquimod results in increased expression of MPO protein] (PMID 32679548)
- (+)-JQ1 compound inhibits the reaction [Imiquimod results in increased activity of MPO protein] (PMID 26149470)
- SR 1078 inhibits the reaction [(+)-JQ1 compound inhibits the reaction [Imiquimod results in increased activity of MPO protein]] (PMID 26149470)
- evodiamine inhibits the reaction [Imiquimod results in increased expression of NGF mRNA] (PMID 38948922)
- evodiamine inhibits the reaction [Imiquimod results in increased expression of NGF protein] (PMID 38948922)
- [Resveratrol co-treated with Imiquimod] results in increased expression of PCK1 mRNA (PMID 25965695)
- Chloroquine inhibits the reaction [Imiquimod results in increased expression of PCNA protein] (PMID 36002070)
- [Resveratrol co-treated with Imiquimod] results in decreased expression of PPP1R3C mRNA (PMID 25965695)
- (+)-JQ1 compound inhibits the reaction [Imiquimod results in increased expression of RORC mRNA] (PMID 26149470)
- (+)-JQ1 compound inhibits the reaction [Imiquimod results in increased expression of RORC protein] (PMID 26149470)
- evodiamine inhibits the reaction [Imiquimod results in increased expression of TAC1 mRNA] (PMID 38948922)
- evodiamine inhibits the reaction [Imiquimod results in increased expression of TAC1 protein] (PMID 38948922)
- CGP 57380 inhibits the reaction [Imiquimod results in increased expression of TNF protein] (PMID 18032482)
- evodiamine inhibits the reaction [Imiquimod results in increased expression of TNF protein] (PMID 38948922)
- hispidulin inhibits the reaction [Imiquimod results in increased expression of TNF protein] (PMID 32679548)
- [Resveratrol co-treated with Imiquimod] results in increased expression of TRIM63 mRNA (PMID 25965695)
- evodiamine inhibits the reaction [Imiquimod results in increased expression of TRPV1 mRNA] (PMID 38948922)
- evodiamine inhibits the reaction [Imiquimod results in increased expression of TRPV1 protein] (PMID 38948922)
- evodiamine inhibits the reaction [Imiquimod results in increased expression of TRPV3 mRNA] (PMID 38948922)
- evodiamine inhibits the reaction [Imiquimod results in increased expression of TRPV3 protein] (PMID 38948922)
- evodiamine inhibits the reaction [Imiquimod results in increased expression of TRPV4 mRNA] (PMID 38948922)
- evodiamine inhibits the reaction [Imiquimod results in increased expression of TRPV4 protein] (PMID 38948922)
- Imiquimod results in increased expression of and results in increased activity of TYR protein (PMID 38760990)

Effects on cell and tissue processes:
- Imiquimod results in increased apoptotic process, in Skin (PMID 14708627)
- [9-phenanthrol co-treated with Imiquimod] results in increased cell migration, in Lymph Nodes, Antigen-Presenting Cells (PMID 28823644)
- Imiquimod results in increased cell migration, in Lymph Nodes, Antigen-Presenting Cells (PMID 28823644)
- hispidulin inhibits the reaction [Imiquimod results in increased cell population proliferation], in Skin (PMID 32679548)
- Imiquimod results in decreased cell population proliferation, in Skin (PMID 14708627)
- Imiquimod results in increased cell population proliferation, in Skin (PMID 32679548)
- evodiamine inhibits the reaction [Imiquimod results in increased inflammatory response], in Skin (PMID 38948922)
- Imiquimod results in increased inflammatory response, in Skin (PMID 38948922)
- Imiquimod promotes the reaction [9-phenanthrol results in increased mast cell degranulation], in Dermis, Mast Cells (PMID 28823644)
- Imiquimod results in increased mast cell degranulation, in Dermis, Mast Cells (PMID 28823644)
- hispidulin inhibits the reaction [Imiquimod results in increased neutrophil migration], in Skin (PMID 32679548)
- Imiquimod results in increased neutrophil migration, in Skin (PMID 32679548)
- [lipopolysaccharide, Escherichia coli O111 B4 co-treated with Imiquimod] results in increased NLRP3 inflammasome complex assembly, in Bone Marrow, Macrophages, Cells, Cultured (PMID 36577999)
- Imiquimod results in increased phagosome acidification, in Spleen, Dendritic Cells, Cells, Cultured (PMID 22916010)
- Imiquimod results in increased pigment accumulation in tissues, in Skin (PMID 38760990)
- Imiquimod results in increased pigment accumulation in tissues, in Ear (PMID 38760990)
- [Imiquimod results in increased pigment accumulation in tissues] which results in increased expression of PMEL protein, in Skin (PMID 38760990)
- [Imiquimod results in increased pigment accumulation in tissues] which results in increased expression of PMEL protein, in Ear (PMID 38760990)
- [Imiquimod results in increased pigment accumulation in tissues] which results in increased expression of S100A1 protein, in Skin (PMID 38760990)
- [Imiquimod results in increased pigment accumulation in tissues] which results in increased expression of S100A1 protein, in Ear (PMID 38760990)
- Imiquimod results in increased positive regulation of cell size, in Dendritic Cells, Cells, Cultured (PMID 31093508)
- Imiquimod results in increased positive regulation of interferon-alpha production, in Spleen, Dendritic Cells, Cells, Cultured (PMID 22916010)
- Imiquimod results in increased positive regulation of MHC class II biosynthetic process, in Dendritic Cells, Cells, Cultured (PMID 31093508)
- [lipopolysaccharide, Escherichia coli O111 B4 co-treated with Imiquimod] affects reactive oxygen species metabolic process, in Bone Marrow, Macrophages, Cells, Cultured (PMID 36577999)
- [[lipopolysaccharide, Escherichia coli O111 B4 co-treated with Imiquimod] affects reactive oxygen species metabolic process] which results in increased abundance of Reactive Oxygen Species, in Bone Marrow, Macrophages, Cells, Cultured (PMID 36577999)
- [Protein Kinase Inhibitors results in decreased response to antineoplastic agent] which results in decreased susceptibility to Imiquimod, in Skin (PMID 28003376)
- evodiamine inhibits the reaction [Imiquimod results in increased sensory perception of itch], in Skin (PMID 38948922)
- Imiquimod results in increased sensory perception of itch, in Skin (PMID 38948922)
- Imiquimod results in increased T cell proliferation, in CD8-Positive T-Lymphocytes, Cells, Cultured (PMID 22916010)
- LGMN protein promotes the reaction [Imiquimod results in increased T cell proliferation], in CD8-Positive T-Lymphocytes, Cells, Cultured (PMID 22916010)
